SLFN14 (Homo sapiens): relations recorded in Comparative Toxicogenomics Database

SLFN14 is affected by benzo[a]pyrene [PMID 27901495].